Regulator: ORF4b
Type: protein
Organism: Betacoronavirus England 1
Identifier: K9N643
Protein name: Non-structural protein ORF4b

Targets:
ORF4b (Non-structural protein ORF4b, Betacoronavirus England 1) down-regulates the activity of IKBKE by binding. PMID 26631542
ORF4b (Non-structural protein ORF4b, Betacoronavirus England 1) down-regulates the activity of TBK1 by binding. PMID 26631542